Organism: Escherichia coli K-12 MG1655
Source: RegulonDB 14.5
Regulator type: transcription factor
Targets: 2 genes (0 activated, 2 repressed, 0 both)
Site symmetry: inverted-repeat
Sequences: binding site in capitals, flanks in lower case

Regulated transcription units and genes:
- edd-eda (promoter eddp, sigma70): edd, phosphogluconate dehydratase; eda, KHG/KDPG aldolase
    repressor, site accggtaacaTGATCTTGCGCAGATTGTAGAacaattttta at -76.0 from the transcription start; weak evidence (automated inference based on similarity to consensus sequences; a person inferred or reviewed a computer inference of sequence function based on similarity to a consensus sequence.). PMID 20718955
- eda (promoter edap1): eda, KHG/KDPG aldolase
    repressor, site cttggtgtatTATTGGACCGGTGTTTCAAAAttgcgttagt at 5.0 from the transcription start; strong evidence (a person inferred or reviewed a computer inference of sequence function based on similarity to a consensus sequence.; binding of purified proteins; gene expression analysis). PMID 15659677

Regulon: KdgR regulon
The "2-Keto-3-deoxygluconate repressor," KdgR, is a DNA-binding transcription factor that represses transcription of the operons involved in transport and catabolism of 2-keto-3-deoxy gluconate (KDG) . Synthesis of these genes is induced when E. coli is grown in the presence of KDG and under high-temperature conditions, between 32 and 35°C. Although little is known about the regulating mechanism of KdgR, it has been shown to act as a repressor that binds to a putative inverted repeat sequence . Comparative analysis of intergenic DNA sequences showed the consistent occurrence of KdgR possible binding sites upstream of the genes not related to the transport and catabolism of KDG .
Encoded by: kdgR
Also called: YebP; KdgR
Active forms: KdgR
